Curated model of A. baumannii ATCC 19606 (BioModels MODEL2406250008): Chloroalkane and chloroalkene degradation
Organism: Acinetobacter baumannii ATCC 19606 = CIP 70.34 = JCM 6841
1 reaction.

- External Glycolate [extracellular] <=> Glycolate [cytoplasm]. Glycolate permease (EC 3.8.1.2, 3.8.1.3), no gene assigned.